Pathway figure: Mapping of transcriptomic data to the nonsmall cell lung cancer pathway
Paper: Long-Term
Exposure to Real-Life Polyethylene Terephthalate
Nanoplastics Induces Carcinogenesis In Vitro. Javier Gutiérrez-García, et al. Environ Sci Technol. 2025 Jun 02;59(22). PMC12164274, F5
Candidate Homo sapiens genes, from OCR of the figure and alias matching: FHIT, CASP9, DES, BAX, POLK, HGF, JAK3, RARA

Caption: Mapping of transcriptomic data to the nonsmall cell lung cancer pathway. The figure displays fold changes in gene expression levels for annotated genes in the hsa05223 pathway from the KEGG database. Gene boxes are split in two parts: the left side corresponds to the fold-change value at 15 weeks of exposure, and the right side corresponds to the fold-change value at 30 weeks of exposure
